Organism: Mycobacterium ulcerans (strain Agy99)

Member: 1,4-alpha-glucan branching enzyme GlgB, gene glgB (MUL_3936), UniProt A0PUI6, EC 2.4.1.18
  Transfers a segment of a (1->4)-alpha-D-glucan chain to a primary hydroxy group in a similar glucan chain.
  Evidence for the pathway: by sequence model
Member: Glucose-1-phosphate adenylyltransferase, gene glgC (MUL_4526), UniProt A0PVW7, EC 2.7.7.27
  alpha-D-glucose 1-phosphate + ATP + H(+) = ADP-alpha-D-glucose + diphosphate [RHEA:12120]
  Evidence for the pathway: by sequence model
Member: Maltokinase, gene mak (MUL_4796), UniProt A0PWI9, EC 2.7.1.175
  D-maltose + ATP = alpha-maltose 1-phosphate + ADP + H(+) [RHEA:31915]

Pathway: glycogen biosynthesis (glycan biosynthesis) in Mycobacterium ulcerans (strain Agy99).
